Candidate Homo sapiens genes, from OCR of the figure and alias matching: HIF1A, WWOX, HK2, LDHA, PDK1
Candidate Mus musculus genes, from OCR of the figure and alias matching: Hif1a, Wwox, Hk2, Ldha, Pdk1

Caption: (top) Effect of hyperglycemia on mRNA and protein expression, and enzyme activity of genes involved in glucose transport and glycolysis pathway of 1BR.3.N fibroblast cell line in hypoxia. (bottom) Effect of WWOX KO on mRNA and protein expression, and enzyme activity of genes involved in glucose transport and glycolysis pathway of 1BR.3.N fibroblast cell line in hypoxia hyperglycemia condition. Based on free images from Servier Medical Art; CC BY 3.0.
Paper: The WWOX/HIF1A Axis Downregulation Alters Glucose Metabolism and Predispose to Metabolic Disorders. Izabela Baryła, et al. Int J Mol Sci. 2022 Mar;23(6):3326. PMC8955937, F11
Pathway figure: WWOX/HIF1A Axis Downregulation Alters Glucose Metabolism and Predispose to Metabolic Disorders
